3-hydroxyquinaldate biosynthesis

Organisms with evidence: Streptomyces lasalocidi, Streptomyces sp. SNA15896
Source: MetaCyc
The source copy stores no step order; order and directions below are inferred from shared metabolites.

Identifier: PWY-7733
Synonyms: 3-hydroxyquinaldate biosynthesis,3-hydroxyquinaldic acid biosynthesis
Pathway class: Antibiotic Biosynthesis
Expected taxonomic range: Bacteria

Reaction steps:
1. a holo-[L-tryptophyl-carrier protein] + L-tryptophan + ATP => an L-tryptophyl-[L-tryptophyl-carrier protein] + AMP + diphosphate (EC 6.2.1.73; RXN-17146)
   enzyme: L-tryptophan--[tryptophanyl-carrier protein] ligase [Streptomyces lasaliensis], encoded by ecm13 (Q0X0B2)
   enzyme: L-tryptophan--[tryptophanyl-carrier protein] ligase [Streptomyces sp. SNA15896], encoded by swb11 (D2KTY0)
   follows step 3
2. an L-tryptophyl-[L-tryptophyl-carrier protein] + oxygen + NADPH + H+ => an (S)-β-hydroxy-L-tryptophyl-[L-tryptophyl-carrier protein] + NADP+ + H2O (EC 1.14.13.-; RXN-17147)
   enzyme: L-tryptophyl-[tryptophyl-carrier protein] β-monooxygenase [Streptomyces sp. SNA15896], encoded by swb13 (D2KTY2)
   enzyme: L-tryptophyl-[tryptophyl-carrier protein] β-monooxygenase [Streptomyces lasaliensis], encoded by ecm12 (Q0X0B3)
3. an (S)-β-hydroxy-L-tryptophyl-[L-tryptophyl-carrier protein] + H2O => (S)-β-hydroxy-L-tryptophan + a holo-[L-tryptophyl-carrier protein] + H+ (EC 3.1.2.-; RXN-17148)
   enzyme: β-hydroxy-L-tryptophyl-[tryptophyl-carrier protein] thioesterase [Streptomyces lasaliensis], encoded by ecm2 (Q0X0C2)
   enzyme: β-hydroxy-L-tryptophyl-[tryptophyl-carrier protein] thioesterase [Streptomyces sp. SNA15896], encoded by swb14 (D2KTY3)
4. (S)-β-hydroxy-L-tryptophan + oxygen => (R)-N-formyl-β-hydroxy-L-kynurenine (EC 1.13.11.-; RXN-17149)
   enzyme: β-hydroxy-L-tryptophan 2,3-dioxygenase [Streptomyces lasaliensis], encoded by ecm11 (Q0X0B4)
   enzyme: β-hydroxy-L-tryptophan 2,3-dioxygenase [Streptomyces sp. SNA15896], encoded by swb10 (D2KTX9)
5. (R)-N-formyl-β-hydroxy-L-kynurenine + H2O => (R)-β-hydroxy-L-kynurenine + formate + H+ (EC 3.5.1.9; RXN-17150)
   enzyme: N-formyl-β-hydroxy-L-kynurenine formamidase [Streptomyces lasaliensis], encoded by ecm14 (Q0X0B1)
6. (R)-β-hydroxy-L-kynurenine + 2-oxoglutarate => (3R)-4-(2-aminophenyl)-3-hydroxy-2,4-dioxobutanoate + L-glutamate (EC 2.6.1.-; RXN-17142)
   enzyme: (2S,3R)-4-(2-aminophenyl)-2-amino-3-hydroxy-4-oxobutanoate aminotransferase [Streptomyces sp. SNA15896], encoded by swb1 (D2KTX0); cofactors: pyridoxal 5'-phosphate
7. (3R)-4-(2-aminophenyl)-3-hydroxy-2,4-dioxobutanoate => 3-hydroxykynurenate + H2O (RXN-17151; spontaneous)
8. 3-hydroxykynurenate + NADPH + H+ => 3-hydroxyquinaldate + H2O + NADP+ (EC 1.17.1.-; RXN-17143)
   enzyme: 3-hydroxykynurenate reductase/dehydratase [Streptomyces sp. SNA15896], encoded by swb2 (D2KTX1)

Genes (11): ecm13, swb11, swb13, ecm12, ecm2, swb14, ecm11, swb10, ecm14, swb1, swb2
